Organism: Homo sapiens

Transport:
Bile Acid : Blood Vessel => Brain, Extracellular Space (Active); transporter in Cell Membrane

Function:
Mediates the Na(+)-independent transport of organic anions such as sulfobromophthalein (BSP) and conjugated (taurocholate) and unconjugated (cholate) bile acids

Enzyme or complex: Solute carrier organic anion transporter family member 1A2 (SLCO1A2, UniProt P46721)